Glycerol degradation via glycerol kinase pathway in Treponema denticola (strain ATCC 35405 / DSM 14222 / CIP 103919 / JCM 8153 / KCTC 15104)

Class: Polyol metabolism

Sub-pathway: sn-glycerol 3-phosphate from glycerol
Step 1 of 1: Glycerol kinase, gene glpK (TDE_1916), UniProt Q73LE9, EC 2.7.1.30
  glycerol + ATP = sn-glycerol 3-phosphate + ADP + H(+) [RHEA:21644]
  Regulation: Inhibited by fructose 1,6-bisphosphate (FBP).
  Function: Key enzyme in the regulation of glycerol uptake and metabolism. Catalyzes the phosphorylation of glycerol to yield sn-glycerol 3-phosphate.
  Evidence for the pathway: by sequence model
